Protein complexes predicted from mass spectrometry experiments, hu.MAP 3.0, confidence level 2 of 6 (1 is the highest)
Organism: Homo sapiens
Each line gives the genes, then the name.

CISD3, ZNF142, ZNF267, ARHGEF39, ZNF775, CACNG5 -> Complex 07389.1
DPH2, DPH1 -> Complex 07390.1
NEMF, DEK, PDAP1, TSLIG3B, YTHDF3, DDX1, RTRAF, RTCB -> Complex 07391.1
OPTC, MGAT4C, PCSK1N -> Complex 07392.1
KLK1, ATP5MJ, SLC25A33, HIGD2A -> Complex 07393.1
ARRB2, ARR3 -> Complex 07394.1
MESD, CLEC12A, RAB17, XPO5 -> Complex 07395.1
KCNJ11, TMEM219, IL17RC, DISP1 -> Complex 07396.1
ATP1A1, SSR4 -> Complex 07397.1
ANKK1, ESRP2 -> Complex 07398.1
B3GALT2, IGF2R, ABCE1 -> Complex 07399.1
RBMX, HNRNPA3, SAFB2, SAFB, ZNF326, PPHLN1, RBMXL1 -> Complex 07400.1
AIRE, CSTB, CTSL, CTSH, VWA3B -> Complex 07401.1
SZT2, ITFG2, KICS2 -> Complex 07402.1
TPTE2, CCDC89, CEP44 -> Complex 07403.1
THAP5, THAP8 -> Complex 07404.1
SEC16A, CLTB, CLTC -> Complex 07405.1
CACNA1H, PIGW, TTYH1, DNAJC4, CCDC167, ATP11B -> Complex 07406.1
ARHGEF37, BIN3 -> Complex 07407.1
PYHIN1, SPINK5 -> Complex 07408.1
OCA2, CHRND, TMEM18, FICD -> Complex 07409.1
EI24, SCAMP2, SURF4, PIGN, CDS2, STARD3NL, RPN2, ATP1B1, VDAC1, KDELR1, SLC7A1, STT3A, ADGRE5, ATP5MF, TMEM33, DHCR24, TRAM1, HSD17B12, YIF1B, WLS, SLC61A1, VKORC1L1, SLC30A7, HM13, RFT1, SIGMAR1, PGAP4, PTDSS2, FANCD2, YIPF3, SLC38A1, ATP13A3, TM9SF3, TMEM161A, HACD3 -> Complex 07410.1
CLK2, GPALPP1 -> Complex 07411.1
FAM167A, TSGA10, ARHGAP35, NYNRIN -> Complex 07412.1
HOGA1, KLHL36, PACRG, OVOL2 -> Complex 07413.1
SCN1B, WRNIP1, RNF126 -> Complex 07414.1
PYGL, DCAF4L2 -> Complex 07415.1
PIP4K2A, PIP4K2B, PIP4K2C -> Complex 07416.1
ARHGAP44, FNBP1L -> Complex 07417.1
RFPL4A, FAM90A26, BRD4, BRD3, FAM90A1, KDM5B -> Complex 07418.1
TAPT1, RIC3, SUCO -> Complex 07419.1
SIAH2, PRR20C, SIAH1, JSRP1 -> Complex 07420.1
TGDS, GPD1 -> Complex 07421.1
IL6R, FANCC, FANCB, FANCL -> Complex 07422.1
DEAF1, BSPRY -> Complex 07423.1
FOXO6, YWHAQ, FOXO4, FOXO1, TIAM1, DENND4A -> Complex 07424.1
NEMF, DEK, G3BP1, PDAP1, CAPRIN1, TSLIG3B, TSLIG3A, RTRAF, RTCB -> Complex 07425.1
PARP9, DTX3L -> Complex 07426.1
CCDC57, SCLT1 -> Complex 07427.1
RNGTT, WDHD1, NUP50 -> Complex 07428.1
